A compound

Properties:
Formula: C44H34O22
Exact mass: 914.1542
Mol weight: 914.7276

Classification:
Lipids > PK  Polyketides > PK12 Flavonoids > PK1203 Proanthocyanidins
Phytochemical compounds > Flavonoids > Complex flavonoids > Proanthocyanidins

Name of this compound: Theasinensin A
KEGG compound C09972

Cross-references:
CAS: 89064-31-3
PubChem: 12158
ChEBI: 9518
LIPIDMAPS: LMPK12030006
KNApSAcK: C00001010
3DMET: B03424
NIKKAJI: J1.076.621D
